Data on one enzyme class from the literature (BRENDA) (part 1 of 4)
Reaction: L-alanine + 2-oxoglutarate = pyruvate + L-glutamate
Natural substrates and products in Rattus norvegicus: L-alanine + 2-oxoglutarate -> pyruvate + L-glutamate [Zareei 2017]
Substrates and products in Rattus norvegicus: glyoxylate + alanine => glycine + pyruvate (70% of activity with glutamate) [Noguchi 1977]; glyoxylate + glutamate => glycine + 2-oxoglutarate [Noguchi 1977]; glyoxylate + glutamine -> glycine + 2-oxosuccinamate (42% of activity with glutamate) [Noguchi 1977]; glyoxylate + methionine -> glycine + 4-methylsulfanyl-2-oxobutanoate (37% of activity with glutamate) [Noguchi 1977]; L-alanine + 2-oxoglutarate -> pyruvate + L-glutamate (with 2-oxoglutarate specific for L-alanine) [Noguchi 1977]; L-alanine + 2-oxoglutarate -> pyruvate + L-glutamate (glutamate-glyoxylate aminotransferase is identical with alanine-2-oxoglutarate aminotransferase) [Noguchi 1977]; DL-alanine + 2-oxoglutarate -> pyruvate + L-glutamate (63-70% of the activity with L-alanine) [Vedavathi 2004]; L-alanine + 2-oxoglutarate -> pyruvate + L-glutamate [Vedavathi 2004, Vedavathi 2006]; L-aspartate + 2-oxoglutarate -> 2-oxobutan-1,4-dioate + L-glutamate (6-8% of the activity with L-alanine) [Vedavathi 2004]; L-leucine + 2-oxoglutarate -> 2-oxo-4-methylpentanoate + L-glutamate (8% of the activity with L-alanine) [Vedavathi 2004]; L-tyrosine + 2-oxoglutarate -> 2-deamino-2-oxotyrosine + L-glutamate (12-14% of the activity with L-alanine) [Vedavathi 2004]; DL-alanine + 2-oxoglutarate -> pyruvate + L-glutamate (63% specific activity compared to L-alanine) [Vedavathi 2006]; L-aspartate + 2-oxoglutarate -> 2-oxobutan-1,4-dioate + L-glutamate (6% specific activity compared to L-alanine) [Vedavathi 2006]; L-leucine + 2-oxoglutarate -> 2-oxo-4-methylpentanoate + L-glutamate (9% specific activity compared to L-alanine) [Vedavathi 2006]; L-tyrosine + 2-oxoglutarate -> (4-hydroxyphenyl)pyruvate + L-glutamate (12.5% specific activity compared to L-alanine) [Vedavathi 2006]; no specificity for L-glutamate, L-cysteine, L-glycine, L-methionine, L-isoleucine, L-threonine, L-valine, L-histidine, beta-alanine, L-arginine hydrochloride, L-cysteine hydrochloride, L-hydroxyproline, DL-phenylalanine, DL-threonine, DL-aspartate, DL-isoleucine, DL-tryptophan, DL-norleucine, DL-histidine hydrochloride, DL-homocysteine, L-beta-phenylalanine [Vedavathi 2006]
Cofactors in Rattus norvegicus: pyridoxal 5'-phosphate (activates the enzyme with a Km of 0.057 mM) [Vedavathi 2006]; pyridoxal 5'-phosphate [Zareei 2017]
Inhibitors (-) in Rattus norvegicus: Hg2+ [Noguchi 1977]; hydroxylamine (1 mM, 96% inhibition) [Noguchi 1977]; Isonicotinic hydrazide [Noguchi 1977]; KCN [Noguchi 1977]; Semicarbazide (1 mM, 40% inhibition) [Noguchi 1977]; Phenelzine (monoamine oxidase inhibitor used as antidepressant/antipanic drug, maximum inhibition, i.e. 32%, of brain alanine aminotransferase at 15 mg/kg) [Tanay 2001]; Aminooxyacetate (complete inhibition, both isoforms) [Vedavathi 2004]; Glutarate (about 70% inhibition, both isoforms) [Vedavathi 2004]; HgCl2 (almost complete inhibition, both isoforms) [Vedavathi 2004]; hydroxylamine (complete inhibition, both isoforms) [Vedavathi 2004]; Maleate (about 70% inhibition, both isoforms) [Vedavathi 2004]; o-phenanthroline (weak) [Vedavathi 2004]; p-hydroxymercuribenzoate (complete inhibition, both isoforms) [Vedavathi 2004]; aminooxyacetic acid (2.5 mM, complete inhibition) [Vedavathi 2006]; Glutarate (2.5 mM, 69% inhibition) [Vedavathi 2006]; HgCl2 (2.5 mM, 96% inhibition) [Vedavathi 2006]; hydroxylamine (2.5 mM, complete inhibition) [Vedavathi 2006]; Maleate (2.5 mM, 70% inhibition) [Vedavathi 2006]; not inhibited by EDTA, o-phenanthroline and L-ascorbate [Vedavathi 2006]; p-hydroxymercuribenzoate (2.5 mM, complete inhibition) [Vedavathi 2006]; hesperidin [Zareei 2017]; hesperitin [Zareei 2017]
IC50 in Rattus norvegicus: 0.0688 mM for hesperidin (at pH 7.4 and 37°C) [Zareei 2017]; 0.1539 mM for hesperitin (at pH 7.4 and 37°C) [Zareei 2017]
KM in Rattus norvegicus: 0.12 mM for 2-oxoglutarate (200 mM L-alanine and 2 mM 2-oxoglutarate in 0.1 M phosphate buffer, pH 7.4, at 37°C) [Vedavathi 2006]; 0.51 mM for L-alanine (200 mM L-alanine and 2 mM 2-oxoglutarate in 0.1 M phosphate buffer, pH 7.4, at 37°C) [Vedavathi 2006]
kcat in Rattus norvegicus: 17.1 s-1 for L-alanine (200 mM L-alanine and 2 mM 2-oxoglutarate in 0.1 M phosphate buffer, pH 7.4, at 37°C) [Vedavathi 2006]
Specific activity in Rattus norvegicus: 480 µmol/min/mg [Noguchi 1977]; 30.58 µmol/min/mg (isoform AlaAT I) [Vedavathi 2004]; 43.3 µmol/min/mg (isoform AlaAT II) [Vedavathi 2004]
Localisation in Rattus norvegicus: cytosol [Vedavathi 2004]
Source tissue in Rattus norvegicus: liver [Noguchi 1977, Desantiago 1996, Vedavathi 2004, Vedavathi 2006, Zareei 2017]; mammary gland (increase in alanine aminotransferase activity during lactation and weaning when compared to virgin rats) [Desantiago 1996]; muscle (sceletal muscle) [Desantiago 1996]; brain [Tanay 2001]; hippocampus [Matthews 2003]
Subunits in Rattus norvegicus: monomer (x * 17700, isoform AlaAT I, x * 112200, isoform AlaAT II, SDS-PAGE) [Vedavathi 2004]
Molecular weight in Rattus norvegicus: 112000 Da (sucrose density gradient centrifugation) [Noguchi 1977]; 115000 Da (gel filtration) [Noguchi 1977]; 17700 Da (x * 17700, isoform AlaAT I, x * 112200, isoform AlaAT II, SDS-PAGE) [Vedavathi 2004]; 18370 Da (isoform AlaAT I, gel filtration) [Vedavathi 2004]; 112200 Da (x * 17700, isoform AlaAT I, x * 112200, isoform AlaAT II, SDS-PAGE) [Vedavathi 2004]; 114800 Da (isoform AlaAT II, gel filtration) [Vedavathi 2004]; 17700 Da (SDS-PAGE) [Vedavathi 2006]; 18300 Da (gel filtration) [Vedavathi 2006]
pH optimum in Rattus norvegicus: 8.5 [Vedavathi 2004, Vedavathi 2006]
pH range in Rattus norvegicus: 6.5-7.5 [Vedavathi 2006]
Temperature optimum in Rattus norvegicus: 37 °C (assay at) [Noguchi 1977]; 55 °C [Vedavathi 2004, Vedavathi 2006]
pI in Rattus norvegicus: 4.2 (isoform AlaAT I, isoelectric focusing) [Vedavathi 2004]; 5.3 (isoform AlaAT II, isoelectric focusing) [Vedavathi 2004]; 4.2 (isoelectrofocusing) [Vedavathi 2006]
Storage in Rattus norvegicus: -20°C, 50 mM potassium phosphate buffer, pH 7.5, 5 mM 2-mercaptoethanol, 5% glycerol, stable for at least 5 weeks [Noguchi 1977]; 0-5°C, 50 mM potassium phosphate buffer, pH 7.5, 5 mM 2-mercaptoethanol, 5% glycerol, stable for 2 weeks [Noguchi 1977]
Purification in Rattus norvegicus: heat treatment, ammonium sulfate, DEAE-cellulose, isoelectric focusing, Sephadex G-150, hydroxylapatite, DEAE-cellulose [Noguchi 1977]; Sephadex G-150 column chromatography, DEAE-Sephadex A-25 column chromatography, and hydroxyapatite column chromatography [Vedavathi 2006]
Application in Rattus norvegicus: medicine (enzyme is an effective neuroprotectant against glutamate excitotoxicity. When exposure is limited to endogenously released glutamate, neuroprotection by enzyme is not dependent on added pyruvate) [Matthews 2003]
Natural substrates and products in Homo sapiens: L-alanine + 2-oxoglutarate -> pyruvate + L-glutamate (mitochondrial isoenzyme shows higher affinity for L-alanine, mainly functions in the direction of conversion of alanine to pyruvate whereas the cytosolic isoenzyme would function in both directions) [Gubern 1990]
Substrates and products in Homo sapiens: L-alanine + 2-oxoglutarate -> pyruvate + L-glutamate [Noguchi 1977, Gubern 1990, Liu 2008, Liu 2014]; L-alanine + 2-oxoglutarate <=> pyruvate + L-glutamate [Mu 2012]; L-alanine + glyoxylate -> pyruvate + glycine (L-glutamate and L-alanine are by far the best amino-group donors) [Donini 2009]; L-glutamate + glyoxylate -> 2-oxoglutarate + glycine (L-glutamate and L-alanine are by far the best amino-group donors) [Donini 2009]
Cofactors in Homo sapiens: pyridoxal 5'-phosphate [Donini 2009]
Inhibitors (-) in Homo sapiens: vigabatrin (structural analogue to gamma-amino butyric acid, anti-epilepsy drug, 1 mM, approx. 80% inhibition in vitro, in vivo alanine aminotransferase activity is reduced 30-40% 1-2h after administration) [Richens 1997]; licorice (traditional Chinese medicine, competitive, reversible) [Liu 2014]; Qingkailing (traditional Chinese medicine, noncompetitive, reversible) [Liu 2014]; succinic acid (competitive, reversible) [Liu 2014]
Ki in Homo sapiens: 1.15 mM for succinic acid (pH 7.5, temperature not specified in the publication) [Liu 2014]; 1.16 mM for licorice (pH 7.5, temperature not specified in the publication) [Liu 2014]; 1.61 mM for Qingkailing (pH 7.5, temperature not specified in the publication) [Liu 2014]
KM in Homo sapiens: 0.19 mM for 2-oxoglutarate (pH 7.8, 30°C, mitochondrial enzyme) [Gubern 1990]; 0.22 mM for 2-oxoglutarate (pH 7.8, 30°C, cytosolic enzyme) [Gubern 1990]; 5.1 mM for L-alanine (pH 7.8, 30°C, mitochondrial enzyme) [Gubern 1990]; 21 mM for alanine (pH 7.8, 30°C, cytosolic enzyme) [Gubern 1990]; 3.22 mM for L-glutamate (pH 7.4, 37°C) [Mu 2012]; 10.12 mM for L-alanine (pH 7.4, 37°C) [Mu 2012]; 0.75 mM for glyoxylate (pH 7.4, 37°C, cosubstrate: L-glutamate) [Donini 2009]; 0.81 mM for glyoxylate (pH 7.4, 37°C, cosubstrate: L-alanine) [Donini 2009]
Specific activity in Homo sapiens: 11.2 units/ml [Totan 2006]; 4 µmol/min/mg (25°C) [Liu 2008]; 60.2 µmol/min/mg (25°C) [Liu 2008]; 2.1 µmol/min/mg (pH 7.4, 25°C, L-alanine (10 mM) + glyoxylate) [Donini 2009]; 2.5 µmol/min/mg (pH 7.4, 25°C, L-glutamate (10 mM) + glyoxylate) [Donini 2009]
Localisation in Homo sapiens: cytosol [Donini 2009]
Source tissue in Homo sapiens: liver [Noguchi 1977, Gubern 1990, Vozarova 2002]; blood [Chang 2007, Harenberg 2006, Dahari 2007, Oh 2006, Khedmat 2007]; saliva [Totan 2006]; serum [Nathwani 2005, Kazumi 2006, Lopes 2006, Prati 2006]; blood serum [Mu 2012]; CHO cell [Tabuchi 2013]
Variants in Homo sapiens: analysis (electrochemical immunosensor system for enzyme with detection limit of 10 pg/ml and 26.3 nA/(ng/ml), application as indicator for hepatocellular damage) [Xuan 2003]
Subunits in Homo sapiens: x * 59000, calculated, x * 60000, SDS-PAGE, His-tagged protein [Liu 2008]
Molecular weight in Homo sapiens: 112000-118000 Da (gel filtration) [Noguchi 1977]; 59000 Da (x * 59000, calculated, x * 60000, SDS-PAGE, His-tagged protein) [Liu 2008]; 60000 Da (x * 59000, calculated, x * 60000, SDS-PAGE, His-tagged protein) [Liu 2008]; 57000 Da (recombinant enzyme) [Donini 2009]
pH optimum in Homo sapiens: 6.5 [Liu 2008]; 7.4 (assay at) [Mu 2012, Donini 2009]
pH range in Homo sapiens: 6.5-8 (almost full activity within this range) [Liu 2008]
Temperature optimum in Homo sapiens: 37 °C (assay at) [Noguchi 1977, Mu 2012, Donini 2009]; 25 °C (assay at) [Donini 2009]
Storage in Homo sapiens: -20°C, 20 mM Tris-HCl, pH 7.5, freezing is worse than storage at 4°C or 25°C [Liu 2008]; -80°C, 20 mM Tris-HCl, pH 7.5, 20% loss of activity in first two days, thereafter stable for at least 20 days. Addition of 25% glycerol preserves most of the activity [Liu 2008]; -80°C, 20 mM Tris-HCl, pH 7.5, stable for at least 20 days. Addition of 25% glycerol preserves most of the activity [Liu 2008]; 25°C, 20 mM Tris-HCl, pH 7.5, 56% loss of activity in first two days. Addition of 25% glycerol preserves most of the activity [Liu 2008]; 25°C, 20 mM Tris-HCl, pH 7.5, 80-90% residual activity after 10 days, 60% residual activity after 20 days. Addition of 25% glycerol preserves most of the activity [Liu 2008]; 37°C, 20 mM Tris-HCl, pH 7.5, 50% loss of activity in 24 h, and complete loss of activity within one week [Liu 2008]; 37°C, 20 mM Tris-HCl, pH 7.5, 72% loss of activity in first two days [Liu 2008]; 4°C, 20 mM Tris-HCl, pH 7.5, 53% loss of activity in first two days. Addition of 25% glycerol preserves most of the activity [Liu 2008]; 4°C, 20 mM Tris-HCl, pH 7.5, stable for at least 20 days. Addition of 25% glycerol preserves most of the activity [Liu 2008]
Cloning in Homo sapiens: expression in Sf9 cell [Liu 2008]; overexpressed as His6-tagged protein in Escherichia coli cells [Donini 2009]
Purification in Homo sapiens: ammonium sulfate, DEAE-Sepharose, partial purification of cytosolic and mitochondrial isoenzymes [Gubern 1990]; recombinant enzyme [Liu 2008]
Application in Homo sapiens: medicine (treatment of HIV/HCV co-infected patients with pegylated interferon and ribavirin. At week 1, serum HCV RNA levels and changes in alanine aminotransferase levels relative to baseline can identify likely responders better than plasma ribavirin levels. During the first four weeks of treatment, median plasma ribavirin levels and area under the ribavirin curve are significantly lower in sustained responders compared with nonresponders) [Dahari 2007]; medicine (patients with hepatitis C treated with NS3-4A protease inhibitor telaprevir and/or peginterferon alpha-2a. Patients receiving telaprevir alone show a decrease in mean neopterin and alanine aminotransferase levels. Patients receiving peginterferon alpha-2a plus telaprevir or peginterferon alpha-2a plus placebo show an ioncrease in neopterin levels and decrease in alanine aminotransferase level, suggesting that treatment of chronic hepatitis C patients with an NS3-4A protease inhibitor ameliorates inflammation. Interferon-mediated immunomodulatory effects remain intact when interferon is combined with telaprevir) [Gelderblom 2008]; analysis (sequential online capillary electrophoresis assay to study enzyme inhibitors. Evolution of the inhibition reaction can be achieved by automatically and simultaneously monitoring the substrate consumption and product formation as a function of reaction time) [Liu 2014]; synthesis (for synthesis of monoclonal antibodies in Chinese hamster ovary cells, cooverexpression of alanine aminotransferase in a taurine transporter-overexpressing host cell line gives a higher monoclonal anitbody yield in a shorter culture period. Forced cooverexpression of taurine transporter TAUT and ALT1 in results in a higher proliferation, with an ideal balance between cell viability and productivity) [Tabuchi 2013]
Organism in Homo sapiens: high alanine aminotransferase activity is a marker of risk for type 2 diabetis [Vozarova 2002]
Natural substrates and products in Hordeum vulgare: L-alanine + 2-oxoglutarate -> pyruvate + L-glutamate [Ahmed 2020, Pena 2017]
Substrates and products in Hordeum vulgare: L-alanine + 2-oxoglutarate -> pyruvate + L-glutamate (highly specific for alanine and 2-oxoglutarate) [Good 1992]; L-alanine + 2-oxoglutarate -> pyruvate + L-glutamate (cannot use glyoxylate as keto donor) [Good 1992]; L-alanine + 2-oxoglutarate -> pyruvate + L-glutamate [Miyashita 2007, McAllister 2013]; L-alanine + 2-oxoglutarate <=> pyruvate + L-glutamate [Duff 2012]; enzyme is also able to utilize aspartate and oxaloacetate with 10% efficiency as compared to the native substrates [Duff 2012]; pyruvate + L-glutamate <=> L-alanine + 2-oxoglutarate [Duff 2012]; pyruvate + L-glutamate -> L-alanine + 2-oxoglutarate [McAllister 2013]
Cofactors in Hordeum vulgare: anaerobically induced isoform does not require the presence of pyridoxal 5'-phosphate to retain its activity [Good 1992]; pyridoxal 5'-phosphate [Miyashita 2007, Duff 2012]
Activators (+) in Hordeum vulgare: an 1.5fold increase in enzyme activity is detected under hypoxic conditions [Miyashita 2007]
Inhibitors (-) in Hordeum vulgare: Aminooxyacetate (1 mM, 98% inhibition) [Good 1992]; Glutarate (10 mM, 94% inhibition) [Good 1992]; Semicarbazide (10 mM, 97% inhibition) [Good 1992]; (aminooxy)acetate [Duff 2012]; cycloserine [Duff 2012]
IC50 in Hordeum vulgare: 0.0069 mM for (aminooxy)acetate (25°C, pH 8.0) [Duff 2012]; 0.119 mM for cycloserine (25°C, pH 8.0) [Duff 2012]
KM in Hordeum vulgare: 0.06 mM for pyruvate (pH 8.0, 23°C) [Good 1992]; 1 mM for glutamate (pH 8.0, 23°C) [Good 1992]; 5 mM for 2-oxoglutarate (pH 8.0, 23°C) [Good 1992]; 17 mM for alanine (pH 8.0, 23°C) [Good 1992]; 0.2 mM for pyruvate (25°C, pH 8.0) [Duff 2012]; 0.3 mM for 2-oxoglutarate (25°C, pH 8.0) [Duff 2012]; 0.8 mM for L-glutamate (25°C, pH 8.0) [Duff 2012]; 3.8 mM for L-alanine (25°C, pH 8.0) [Duff 2012]; 0.1 mM for pyruvate (pH 8.0, 20°C) [McAllister 2013]; 0.2 mM for 2-oxoglutarate (pH 8.0, 20°C) [McAllister 2013]; 4.9 mM for L-glutamate (pH 8.0, 20°C) [McAllister 2013]; 5.6 mM for L-alanine (pH 8.0, 20°C) [McAllister 2013]
kcat in Hordeum vulgare: 12.11 s-1 for L-alanine (cofactor: 2-oxoglutarate, 25°C, pH 8.0) [Duff 2012]; 12.11 s-1 for 2-oxoglutarate (cofactor: L-alanine, 25°C, pH 8.0) [Duff 2012]; 25.62 s-1 for pyruvate (cofactor: L-glutamate, 25°C, pH 8.0) [Duff 2012]; 25.62 s-1 for L-glutamate (cofactor: pyruvate, 25°C, pH 8.0) [Duff 2012]
Specific activity in Hordeum vulgare: 2231 µmol/min/mg [Good 1992]
Function in Hordeum vulgare: physiological function (transgenic tobacco lines expressing synthetic alanine aminotransferase show improvement in nitrogen uptake, total free amino acid, crude proteins, enzyme activity, leaf area, stalk diameter, above the ground fresh mass, above ground dry matter and seed weight per plant which demonstrates improved nitrogen uptake and its incorporation into biomass as compared to the wild type) [Ahmed 2020]
Localisation in Hordeum vulgare: cytoplasm [McAllister 2013]
Source tissue in Hordeum vulgare: root [Good 1992, Miyashita 2007, Pena 2017]; leaf [Pena 2017]
Subunits in Hordeum vulgare: dimer (2 * 50000, SDS-PAGE) [Good 1992]
Molecular weight in Hordeum vulgare: 50000 Da (2 * 50000, SDS-PAGE) [Good 1992]; 97000 Da (gel filtration) [Good 1992]
pH optimum in Hordeum vulgare: 8-8.3 (with alanine and 2-oxoglutarate) [Good 1992]
Storage in Hordeum vulgare: -20°C, 10% glycerol, half-life of 2 weeks [Good 1992]
Crystal structure in Hordeum vulgare: HvAlaAT is crystallized in complex with pyridoxal 5'-phosphate and L-cycloserine. Structure of this complex is solved at 2.7 A resolution [Duff 2012]
Cloning in Hordeum vulgare: expressed in Arabidopsis thaliana [Miyashita 2007]; expressed in Escherichia coli as a His-tagged fusion protein [Duff 2012]; expression in Escherichia coli [McAllister 2013]; expressed in Nicotiana tabacum [Ahmed 2020]; expressed in Triticum aestivum and Sorghum bicolor [Pena 2017]
Purification in Hordeum vulgare: anaerobically induced isoform, ammonium sulfate, gel filtration, Q-Sepharose, Mono P, Mono Q [Good 1992]
Application in Hordeum vulgare: agriculture (expression of AlaAT variants from diverse sources and different subcellular locations, in the wild-type Arabidopsis thaliana Col-0 background and alaat1, alaat2 knockout background under various conditions. Both the physical and physiological properties of AlaAT over-expressing transgenic plants demonstrate significant differences between plants expressing the different AlaAT enzymes under different external conditions. Plants over-expressing Mus musculus AlaAT1 and Hordeum vulgare AlaAT constitutively show increased leaf area.Pyrococcus furiosus AlaAT over-expressing cells take-up external leucine and alanine more effectively) [McAllister 2015]; agriculture (constitutive expression of the enzyme translates to elevation in wheat grain yield under field conditions) [Pena 2017]
Substrates and products in Triticum aestivum: L-alanine + 2-oxoglutarate -> pyruvate + L-glutamate [Kendziorek 2012a]; L-alanine + 2-oxoglutarate <=> pyruvate + L-glutamate [Kendziorek 2012a, Kendziorek 2012b]
Inhibitors (-) in Triticum aestivum: 4-hydroxymercuribenzoate [Kendziorek 2012a]
KM in Triticum aestivum: 0.19 mM for 2-oxoglutarate (AlaAT1, pH 7.3, 25°C) [Kendziorek 2012a]; 0.22 mM for pyruvate (AlaAT1, pH 7.3, 25°C) [Kendziorek 2012a]; 0.29 mM for pyruvate (AlaAT2, pH 7.3, 25°C) [Kendziorek 2012a]; 0.35 mM for 2-oxoglutarate (AlaAT2, pH 7.3, 25°C) [Kendziorek 2012a]; 6.05 mM for L-alanine (AlaAT1, pH 7.3, 25°C) [Kendziorek 2012a]; 6.25 mM for L-glutamate (AlaAT1, pH 7.3, 25°C) [Kendziorek 2012a]; 6.66 mM for L-glutamate (AlaAT2, pH 7.3, 25°C) [Kendziorek 2012a]; 6.9 mM for L-alanine (AlaAT2, pH 7.3, 25°C) [Kendziorek 2012a]
kcat in Triticum aestivum: 127.7 s-1 for pyruvate (AlaAT1, cosubstrate: L-glutamate, pH 7.3, 25°C) [Kendziorek 2012a]; 127.7 s-1 for L-glutamate (AlaAT1, cosubstrate: pyruvate, pH 7.3, 25°C) [Kendziorek 2012a]; 134.9 s-1 for L-alanine (AlaAT1, cosubstrate: 2-oxoglutarate, pH 7.3, 25°C) [Kendziorek 2012a]; 134.9 s-1 for 2-oxoglutarate (AlaAT1, cosubstrate: L-alanine, pH 7.3, 25°C) [Kendziorek 2012a]; 136 s-1 for pyruvate (AlaAT2, cosubstrate: L-glutamate, pH 7.3, 25°C) [Kendziorek 2012a]; 136 s-1 for L-glutamate (AlaAT2, cosubstrate: pyruvate, pH 7.3, 25°C) [Kendziorek 2012a]; 170 s-1 for L-alanine (AlaAT2, cosubstrate: 2-oxoglutarate, pH 7.3, 25°C) [Kendziorek 2012a]; 170 s-1 for 2-oxoglutarate (AlaAT2, cosubstrate: L-alanine, pH 7.3, 25°C) [Kendziorek 2012a]
kcat/KM in Triticum aestivum: 19630 mM-1 s-1 for pyruvate (AlaAT1, cosubstrate: L-glutamate, pH 7.3, 25°C) [Kendziorek 2012a]; 19630 mM-1 s-1 for L-glutamate (AlaAT1, cosubstrate: pyruvate, pH 7.3, 25°C) [Kendziorek 2012a]; 20510 mM-1 s-1 for pyruvate (AlaAT2, cosubstrate: L-glutamate, pH 7.3, 25°C) [Kendziorek 2012a]; 20510 mM-1 s-1 for L-glutamate (AlaAT2, cosubstrate: pyruvate, pH 7.3, 25°C) [Kendziorek 2012a]; 22290 mM-1 s-1 for L-alanine (AlaAT1, cosubstrate: 2-oxoglutarate, pH 7.3, 25°C) [Kendziorek 2012a]; 22290 mM-1 s-1 for 2-oxoglutarate (AlaAT1, cosubstrate: L-alanine, pH 7.3, 25°C) [Kendziorek 2012a]; 24640 mM-1 s-1 for L-alanine (AlaAT2, cosubstrate: 2-oxoglutarate, pH 7.3, 25°C) [Kendziorek 2012a]; 24640 mM-1 s-1 for 2-oxoglutarate (AlaAT2, cosubstrate: L-alanine, pH 7.3, 25°C) [Kendziorek 2012a]
Specific activity in Triticum aestivum: specific activities of AlaAT is lowest in shoots of etiolated seedlings and increased in plants exposed to light [Kendziorek 2012b]; specific activity of AlaAT increases steadily upon hypoxia [Kendziorek 2012b]
Expression in Triticum aestivum: down-regulated (nitrogen deprivation results in reduced transcript levels for AlaAT. The effect is more pronounced for AlaAT1) [Kendziorek 2012b]; up-regulated (hypoxia induces transcript levels for AlaAT1 but not AlaAT2. Hypoxia induces AlaAT1 earlier in roots than in shoots) [Kendziorek 2012b]
Localisation in Triticum aestivum: cytosol [Kendziorek 2012b]; mitochondrion [Kendziorek 2012b]
Source tissue in Triticum aestivum: seedling [Kendziorek 2012a, Kendziorek 2012b]; root [Kendziorek 2012b]; shoot [Kendziorek 2012b]
Subunits in Triticum aestivum: monomer (1 * 65000) [Kendziorek 2012a]
Molecular weight in Triticum aestivum: 61300 Da (SDS-PAGE) [Kendziorek 2012a]; 65000 Da (1 * 65000) [Kendziorek 2012a]
pH optimum in Triticum aestivum: 7.3 (assay at) [Kendziorek 2012b]
Temperature optimum in Triticum aestivum: 25 °C (assay at) [Kendziorek 2012b]
Purification in Triticum aestivum: using saline precipitation, gel filtration, preparative electrophoresis and anion exchange chromatography on protein-Pak Q 8HR column attached to HPLC [Kendziorek 2012a]; using anion exchange protein Pak Q 8HR column attached to HPLC system [Kendziorek 2012b]

Enzyme: EC 2.6.1.2: alanine transaminase.
Class: Transferases > Transferring nitrogenous groups > Transaminases
Synonyms: AAT, AKT, AlaAT, AlaAT1, AlaAT2, alanine aminotransferase, alanine aminotransferase 1, alanine aminotransferase-1, alanine transaminase, alanine-2-oxoglutarate aminotransferase, alanine-alpha-ketoglutarate aminotransferase, alanine-pyruvate aminotransferase, alanine: 2-oxoglutarate aminotransferase, ALAT, ALT, ALT1, aminotransferase, alanine, AT3, beta-A:P TAm, beta-alanine aminotransferase, beta-alanine: pyruvate transaminase, Bh D-AlaAT, c-AAT, glutamate pyruvate 2-phosphotransferase, glutamate-pyruvate transaminase, glutamic acid-pyruvic acid transaminase, glutamic-alanine transaminase, glutamic-pyruvic aminotransferase, glutamic-pyruvic transaminase, GmAlaAT, GPT, HvAlaAT, L-alanine aminotransferase, L-alanine transaminase, L-alanine-alpha-ketoglutarate aminotransferase, LOC_Os10g25130, More, OsAlaAT, Pp beta-AlaAT, pyruvate transaminase, pyruvate-alanine aminotransferase, pyruvate-glutamate transaminase, Qsd1, Rp D-AlaAT, ScAlaAT, SkPyd4p, YLSs alanine aminotransferase, ZmAlaAT1, ZmAlaAT2
BRENDA pathways: (S)-reticuline biosynthesis; C4 and CAM-carbon fixation; alanine metabolism; aspartate and asparagine metabolism; glutamate and glutamine metabolism; glycine metabolism; leucine metabolism; lysine metabolism; tyrosine metabolism
KEGG pathways: Alanine, aspartate and glutamate metabolism; Biosynthesis of secondary metabolites; Butanoate metabolism; Carbon fixation in photosynthetic organisms; Cysteine and methionine metabolism; Glucosinolate biosynthesis; Glycine, serine and threonine metabolism; Glyoxylate and dicarboxylate metabolism; Isoquinoline alkaloid biosynthesis; Lysine degradation; Microbial metabolism in diverse environments; Novobiocin biosynthesis; Phenylalanine, tyrosine and tryptophan biosynthesis; Propanoate metabolism; Tyrosine metabolism; Ubiquinone and other terpenoid-quinone biosynthesis; Valine, leucine and isoleucine biosynthesis; Valine, leucine and isoleucine degradation; beta-Alanine metabolism
MetaCyc pathways: (S)-reticuline biosynthesis I; 3-(4-hydroxyphenyl)pyruvate biosynthesis; 4-aminobutanoate degradation I; 4-aminobutanoate degradation II; 4-aminobutanoate degradation III; 4-aminobutanoate degradation V; 4-hydroxybenzoate biosynthesis I (eukaryotes); C4 photosynthetic carbon assimilation cycle, NAD-ME type; C4 photosynthetic carbon assimilation cycle, PEPCK type; GABA shunt I; GABA shunt II; L-alanine biosynthesis II; L-alanine degradation II (to D-lactate); L-alanine degradation III; L-alanine degradation V (oxidative Stickland reaction); L-alanine degradation VI (reductive Stickland reaction); L-asparagine degradation III (mammalian); L-aspartate biosynthesis; L-aspartate degradation I; L-glutamate degradation II; L-leucine biosynthesis; L-leucine degradation I; L-leucine degradation III; L-leucine degradation IV (reductive Stickland reaction); L-leucine degradation V (oxidative Stickland reaction); L-lysine degradation I; L-lysine degradation III; L-lysine degradation IV; L-lysine degradation X; L-tyrosine biosynthesis I; L-tyrosine degradation I; L-tyrosine degradation II; L-tyrosine degradation III; L-tyrosine degradation IV (to 4-methylphenol); L-tyrosine degradation V (reductive Stickland reaction); TCA cycle VIII (Chlamydia); anaerobic energy metabolism (invertebrates, cytosol); atromentin biosynthesis; beta-alanine biosynthesis II; beta-alanine degradation I; beta-alanine degradation II; beta-alanine degradation III; glycine biosynthesis III; malate/L-aspartate shuttle pathway; nicotine degradation I (pyridine pathway); nylon-6 oligomer degradation; odd iso-branched-chain fatty acid biosynthesis; ophthalmate biosynthesis; photorespiration I; photorespiration II; photorespiration III; rosmarinic acid biosynthesis I
Protein in Rattus norvegicus: studied in [Noguchi 1977, Tanay 2001, Vedavathi 2006, Zareei 2017]; Sprague-Dawley female rats [Desantiago 1996]; 7 days old [Matthews 2003]; male animals, under starvation, isoforms AlaAT I and AlaAT II [Vedavathi 2004]
Names used in Rattus norvegicus: AlaAT [Vedavathi 2004, Vedavathi 2006]; alanine-2-oxoglutarate aminotransferase [Vedavathi 2006]; alanine aminotransferase [Zareei 2017]; ALT [Zareei 2017]
Protein in Homo sapiens: studied in [Noguchi 1977, Gubern 1990, Richens 1997, Vozarova 2002, Chang 2007, Totan 2006, Nathwani 2005, Kazumi 2006, Harenberg 2006, Lopes 2006, Prati 2006, Oh 2006, Khedmat 2007, Mu 2012, Liu 2014]; recombinant protein [Xuan 2003]; HIV/HCV co-infected patients [Dahari 2007]; isoform Alt1; isoform Alt2 [Liu 2008]; hepatitis C patients [Gelderblom 2008]; GPT (P24298) [Donini 2009, Tabuchi 2013]
Names used in Homo sapiens: ALT [Chang 2007, Totan 2006, Nathwani 2005, Kazumi 2006, Lopes 2006, Prati 2006, Dahari 2007, Oh 2006, Khedmat 2007, Mu 2012]; ALAT [Harenberg 2006]; GPT [Donini 2009, Tabuchi 2013]; ALT1 [Tabuchi 2013]
Protein in Hordeum vulgare: 4 isoforms [Good 1992]; studied in [Miyashita 2007]; P52894 [Duff 2012, McAllister 2015, McAllister 2013, Ahmed 2020, Pena 2017]
Names used in Hordeum vulgare: AlaAT [Miyashita 2007, Ahmed 2020, Pena 2017]; HvAlaAT [Duff 2012]; alanine aminotransferase [Ahmed 2020, Pena 2017]
Protein in Triticum aestivum: studied in [Kendziorek 2012a, Kendziorek 2012b]
Names used in Triticum aestivum: AlaAT1 [Kendziorek 2012a, Kendziorek 2012b]; AlaAT2 [Kendziorek 2012a, Kendziorek 2012b]

References:
[Noguchi 1977] Noguchi, T.; Takada, Y.; Kido, R. Glutamate-glyoxylate aminotransferase in rat liver cytosol. Purification, properties and identity with alanine-2-oxoglutarate aminotransferase (1977), Hoppe-Seyler's Z. Physiol. Chem., 358, 1533-1542.
[Gubern 1990] Gubern, G.; Imperial, S.; Busquets, M.; Cortes, A. Partial characterization of the alanine aminotransferase isoenzymes from human liver (1990), Biochem. Soc. Trans., 18, 1288-1289.
[Good 1992] Good, A.G.; Muench, D.G. Purification and characterization of an anaerobically induced alanine aminotransferase from barley roots (1992), Plant Physiol., 99, 1520-1525.
[Desantiago 1996] Desantiago, S.; Aleman, G.; Hernandez-Montes, H. Alanine aminotransferase activity in mammary tissue, muscle and liver of dam rat during lactation and weaning (1996), Arch. Med. Res., 27, 443-448.
[Richens 1997] Richens, A.; McEwan, J.R.; Deybach, J.C.; Mumford, J.P. Evidence for both in vivo and in vitro interaction between vigabatrin and alanine transaminase (1997), Br. J. Clin. Pharmacol., 43, 163-168.
[Tanay 2001] Tanay, V.A.; Parent, M.B.; Wong, J.T.; Paslawski, T.; Martin, I.L.; Baker, G.B. Effects of the antidepressant/antipanic drug phenelzine on alanine and alanine transaminase in rat brain (2001), Cell. Mol. Neurobiol., 21, 325-339.
[Vozarova 2002] Vozarova, B.; Stefan, N.; Lindsay, R.S.; Saremi, A.; Pratley, R.E.; Bogardus, C.; Tataranni, P.A. High alanine aminotransferase is associated with decreased hepatic insulin sensitivity and predicts the development of type 2 diabetes (2002), Diabetes, 51, 1889-1895.
[Xuan 2003] Xuan, G.S.; Oh, S.W.; Choi, E.Y. Development of an electrochemical immunosensor for alanine aminotransferase (2003), Biosens. Bioelectron., 19, 365-371.
[Matthews 2003] Matthews, C.C.; Zielke, H.R.; Parks, D.A.; Fishman, P.S. Glutamate-pyruvate transaminase protects against glutamate toxicity in hippocampal slices (2003), Brain Res., 978, 59-64.
[Vedavathi 2004] Vedavathi, M.; Girish, K.S.; Kumar, M.K. Isolation and characterization of cytosolic alanine aminotransferase isoforms from starved rat liver (2004), Mol. Cell. Biochem., 267, 13-23.
[Vedavathi 2006] Vedavathi, M.; Girish, K.S.; Kumar, M.K. A novel low molecular weight alanine aminotransferase from fasted rat liver (2006), Biochemistry, 71, S105-S112.
[Chang 2007] Chang, Y.; Ryu, S.; Sung, E.; Jang, Y. Higher concentrations of alanine aminotransferase within the reference interval predict nonalcoholic fatty liver disease (2007), Clin. Chem., 53, 686-692.
[Totan 2006] Totan, A.; Greabu, M.; Totan, C.; Spinu, T. Salivary aspartate aminotransferase, alanine aminotransferase and alkaline phosphatase: possible markers in periodontal diseases? (2006), Clin. Chem. Lab. Med., 44, 612-615.
[Nathwani 2005] Nathwani, R.A.; Pais, S.; Reynolds, T.B.; Kaplowitz, N. Serum alanine aminotransferase in skeletal muscle diseases (2005), Hepatology, 41, 380-382.
[Kazumi 2006] Kazumi, T.; Kawaguchi, A.; Hirano, T.; Yoshino, G. Serum alanine aminotransferase is associated with serum adiponectin, C-reactive protein and apolipoprotein B in young healthy men (2006), Horm. Metab. Res., 38, 119-124.
[Harenberg 2006] Harenberg, J.; Joerg, I.; Weiss, C. Observations of alanine aminotransferase and aspartate aminotransferase in THRIVE studies treated orally with ximelagatran (2006), Int. J. Toxicol., 25, 165-169.
[Lopes 2006] Lopes, E.P.; Gouveia, E.C.; Albuquerque, A.C.; Sette, L.H.; Mello, L.A.; Moreira, R.C.; Coelho, M.R. Determination of the cut-off value of serum alanine aminotransferase in patients undergoing hemodialysis, to identify biochemical activity in patients with hepatitis C viremia (2006), J. Clin. Virol., 35, 298-302.
[Prati 2006] Prati, D.; Shiffman, M.L.; Diago, M.; Gane, E.; Rajender Reddy, K.; Pockros, P.; Farci, P.; OBrien, C.B.; Lardelli, P.; Blotner, S.; Zeuzem, S. Viral and metabolic factors influencing alanine aminotransferase activity in patients with chronic hepatitis C (2006), J. Hepatol., 44, 679-685.
[Dahari 2007] Dahari, H.; Markatou, M.; Zeremski, M.; Haller, I.; Ribeiro, R.M.; Licholai, T.; Perelson, A.S.; Talal, A.H. Early ribavirin pharmacokinetics, HCV RNA and alanine aminotransferase kinetics in HIV/HCV co-infected patients during treatment with pegylated interferon and ribavirin (2007), J. Hepatol., 47, 23-30.
[Oh 2006] Oh, S.Y.; Cho, Y.K.; Kang, M.S.; Yoo, T.W.; Park, J.H.; Kim, H.J.; Park, D.I.; Sohn, C.I.; Jeon, W.K.; Kim, B.I.; Son, B.H.; Shin, J.H. The association between increased alanine aminotransferase activity and metabolic factors in nonalcoholic fatty liver disease (2006), Metab. Clin. Exp., 55, 1604-1609.
[Miyashita 2007] Miyashita, Y.; Dolferus, R.; Ismond, K.P.; Good, A.G. Alanine aminotransferase catalyses the breakdown of alanine after hypoxia in Arabidopsis thaliana (2007), Plant J., 49, 1108-1121.
[Khedmat 2007] Khedmat, H.; Fallahian, F.; Abolghasemi, H.; Hajibeigi, B.; Attarchi, Z.; Alaeddini, F.; Holisaz, M.T.; Pourali, M.; Sharifi, S.; Zarei, N. Serum gamma-glutamyltransferase, alanine aminotransferase, and aspartate aminotransferase activity in Iranian healthy blood donor men (2007), World J. Gastroenterol., 13, 889-894.
[Liu 2008] Liu, L.; Zhong, S.; Yang, R.; Hu, H.; Yu, D.; Zhu, D.; Hua, Z.; Shuldiner, A.R.; Goldstein, R.; Reagan, W.J.; Gong, D.W. Expression, purification, and initial characterization of human alanine aminotransferase (ALT) isoenzyme 1 and 2 in High-five insect cells (2008), Protein Expr. Purif., 60, 225-231.
[Gelderblom 2008] Gelderblom, H.C.; Zeuzem, S.; Weegink, C.J.; Forestier, N.; Mcnair, L.; Purdy, S.; Dijkgraf, M.g.W.; Jansen, P.L.M.; Reesnik, H.W. Inflammatory markers neopterin and alanine aminotransferase in HCV patients treated with HCV NS3-4A protease inhibitor telaprevir (VX-950) and/or peginterferon alfa-2a (2008), Scand. J. Gastroenterol., 43, 1122-1127.
[Mu 2012] Mu, X.; Qi, L.; Qiao, J.; Zhang, H.; Ma, H. Study on alanine aminotransferase kinetics by microchip electrophoresis (2012), Anal. Biochem., 421, 499-505.
[Duff 2012] Duff, S.M.; Rydel, T.J.; McClerren, A.L.; Zhang, W.; Li, J.Y.; Sturman, E.J.; Halls, C.; Chen, S.; Zeng, J.; Peng, J.; Kretzler, C.N.; Evdokimov, A. The enzymology of alanine aminotransferase (AlaAT) isoforms from Hordeum vulgare and other organisms, and the HvAlaAT crystal structure (2012), Arch. Biochem. Biophys., 528, 90-101.
[Kendziorek 2012a] Kendziorek, M.; Paszkowski, A.; Zagdanska, B. Biochemical characterization and kinetic properties of alanine aminotransferase homologues partially purified from wheat (Triticum aestivum L.) (2012), Phytochemistry, 82, 7-14.
[Kendziorek 2012b] Kendziorek, M.; Paszkowski, A.; Zagdanska, B. Differential regulation of alanine aminotransferase homologues by abiotic stresses in wheat (Triticum aestivum L.) seedlings (2012), Plant Cell Rep., 31, 1105-1117.
[Donini 2009] Donini, S.; Ferrari, M.; Fedeli, C.; Faini, M.; Lamberto, I.; Marletta, A.S.; Mellini, L.; Panini, M.; Percudani, R.; Pollegioni, L.; Caldinelli, L.; Petrucco, S.; Peracchi, A. Recombinant production of eight human cytosolic aminotransferases and assessment of their potential involvement in glyoxylate metabolism (2009), Biochem. J., 422, 265-272.
[Liu 2014] Liu, L.; Chen, Y.; Yang, L. Inhibition study of alanine aminotransferase enzyme using sequential online capillary electrophoresis analysis (2014), Anal. Biochem., 467, 28-30.
[Tabuchi 2013] Tabuchi, H.; Sugiyama, T. Cooverexpression of alanine aminotransferase 1 in Chinese hamster ovary cells overexpressing taurine transporter further stimulates metabolism and enhances product yield (2013), Biotechnol. Bioeng., 110, 2208-2215.
[McAllister 2015] McAllister, C.H.; Good, A.G. Alanine aminotransferase variants conferring diverse NUE phenotypes in Arabidopsis thaliana (2015), PLoS ONE, 10, e0121830.
[McAllister 2013] McAllister, C.H.; Facette, M.; Holt, A.; Good, A.G. Analysis of the enzymatic properties of a broad family of alanine aminotransferases (2013), PLoS ONE, 8, e55032.
[Ahmed 2020] Ahmed, M.; Saeed, N.; Ashraf, Y.; Mukhtar, Z.; Habib, I.; Rauf, M.; Mansoor, S. Expression of synthetic alanine aminotransferase gene improves nitrogen uptake and response in transgenic tobacco (2020), Int. J. Agric. Biol., 23, 744-750 .
[Zareei 2017] Zareei, S.; Boojar, M.M.A.; Amanlou, M. Inhibition of liver alanine aminotransferase and aspartate aminotransferase by hesperidin and its aglycone hesperetin An in vitro and in silico study (2017), Life Sci., 178, 49-55 .
[Pena 2017] Pena, P.A.; Quach, T.; Sato, S.; Ge, Z.; Nersesian, N.; Dweikat, I.M.; Soundararajan, M.; Clemente, T. Molecular and phenotypic characterization of transgenic wheat and sorghum events expressing the barley alanine aminotransferase (2017), Planta, 246, 1097-1107 .